a 12-methyl-3-oxotridecanoyl-[acp] (cpd48412) in ModelSEED biochemistry

formula C28H50N3O10PR2S, charge 0; SMILES *[NH2+][C@@H](COP(=O)([O-])OCC(C)(C)[C@@H](O)C(=O)NCCC(=O)NCCSC(=O)CC(=O)CCCCCCCCC(C)C)C(*)=O

Synonyms: a 12-methyl-3-oxotridecanoyl-[acyl-carrier protein]

MetaCyc 12-Methyl-3-Oxotridecanoyl-ACPs

Formed in:
- Malonyl-acyl-carrierprotein- + an 10-methylundecanoyl-[acp] <=> CO2 + ACP + a 12-methyl-3-oxotridecanoyl-[acp] (rxn57840)
- NADP + a (3R)-3-hydroxy-12-methyltridecanoyl-[acp] <=> NADPH + H+ + a 12-methyl-3-oxotridecanoyl-[acp] (rxn58117)